an N(2)-(1-hydroxy-2-oxoethyl)-2'-deoxyguanosine in DNA + H2O = a 2'-deoxyguanosine in DNA + glycolate + H(+)
Rhea reaction RHEA:57296

Left side:
- an N(2)-(1-hydroxy-2-oxoethyl)-2'-deoxyguanosine in DNA: GENERIC:14857; reactive part N(2)-(1-hydroxy-2-oxoethyl)-dGMP residue (CHEBI:141579)
- H2O [water]: CHEBI:15377; formula H2O, charge 0; SMILES O
Right side:
- a 2'-deoxyguanosine in DNA: GENERIC:11367; reactive part dGMP residue (CHEBI:85445)
- glycolate: CHEBI:29805; formula C2H3O3, charge -1; SMILES O=C([O-])CO
- H(+) [hydron]: CHEBI:15378; formula H, charge 1; SMILES [H+]
Reaction SMILES (left to right): *O[C@H]1C[C@H](N2C=NC3=C2N=C(NC(O)C([H])=O)NC3=O)O[C@@H]1COP(*)(=O)[O-].[H]O[H]>>*O[C@H]1C[C@H](N2C=NC3=C2N=C(N)NC3=O)O[C@@H]1COP(*)(=O)[O-].O=C([O-])CO.[H+]
Status: approved, chemically balanced.

Enzymes curated in Swiss-Prot (52 proteins, 50 organisms):
- Bos taurus (Bovine): PARK7, Parkinson disease protein 7 homolog (Q5E946; by similarity)
- Chlorocebus aethiops (Green monkey) (Cercopithecus aethiops): PARK7, Parkinson disease protein 7 homolog (Q95LI9; by similarity)
- Danio rerio (Zebrafish) (Brachydanio rerio): park7, Parkinson disease protein 7 homolog (Q5XJ36; by similarity)
- Escherichia coli (strain 55989 / EAEC): hchA, Protein/nucleic acid deglycase HchA (B7L8Y4; by sequence model)
- Escherichia coli (strain ATCC 8739 / DSM 1576 / NBRC 3972 / NCIMB 8545 / WDCM 00012 / Crooks): hchA, Protein/nucleic acid deglycase HchA (B1IZU5; by sequence model)
- Escherichia coli (strain K12 / DH10B): hchA, Protein/nucleic acid deglycase HchA (B1X6B7; by sequence model)
- Escherichia coli (strain K12 / MC4100 / BW2952): hchA, Protein/nucleic acid deglycase HchA (C4ZQN7; by sequence model)
- Escherichia coli (strain K12): hchA, Protein/nucleic acid deglycase 1 (P31658; curator inference; PMID:28596309); yhbO, Protein/nucleic acid deglycase 2 (P45470; curator inference; PMID:28596309); yajL, Protein/nucleic acid deglycase 3 (Q46948; curator inference; PMID:28596309)
- Escherichia coli (strain SE11): hchA, Protein/nucleic acid deglycase HchA (B6I112; by sequence model)
- Escherichia coli (strain SMS-3-5 / SECEC): hchA, Protein/nucleic acid deglycase HchA (B1LQP2; by sequence model)
- Escherichia coli (strain UTI89 / UPEC): hchA, Protein/nucleic acid deglycase HchA (Q1RAH5; by sequence model)
- Escherichia coli O139:H28 (strain E24377A / ETEC): hchA, Protein/nucleic acid deglycase HchA (A7ZN88; by sequence model)
- Escherichia coli O157:H7: hchA, Protein/nucleic acid deglycase HchA (Q8XB78; by sequence model)
- Escherichia coli O157:H7 (strain EC4115 / EHEC): hchA, Protein/nucleic acid deglycase HchA (B5YSJ3; by sequence model)
- Escherichia coli O17:K52:H18 (strain UMN026 / ExPEC): hchA, Protein/nucleic acid deglycase HchA (B7NBV8; by sequence model)
- Escherichia coli O1:K1 / APEC: hchA, Protein/nucleic acid deglycase HchA (A1ACB2; by sequence model)
- Escherichia coli O45:K1 (strain S88 / ExPEC): hchA, Protein/nucleic acid deglycase HchA (B7MCM0; by sequence model)
- Escherichia coli O6:H1 (strain CFT073 / ATCC 700928 / UPEC): hchA, Protein/nucleic acid deglycase HchA (P59331; by sequence model)
- Escherichia coli O6:K15:H31 (strain 536 / UPEC): hchA, Protein/nucleic acid deglycase HchA (Q0TGM8; by sequence model)
- Escherichia coli O7:K1 (strain IAI39 / ExPEC): hchA, Protein/nucleic acid deglycase HchA (B7NRB5; by sequence model)
- Escherichia coli O8 (strain IAI1): hchA, Protein/nucleic acid deglycase HchA (B7M3A5; by sequence model)
- Escherichia coli O81 (strain ED1a): hchA, Protein/nucleic acid deglycase HchA (B7MWF3; by sequence model)
- Escherichia coli O9:H4 (strain HS): hchA, Protein/nucleic acid deglycase HchA (A8A1G6; by sequence model)
- Gallus gallus (Chicken): PARK7, Protein/nucleic acid deglycase DJ-1 (Q8UW59; by similarity)
- Homo sapiens (Human): PARK7, Parkinson disease protein 7 (Q99497; curator inference; PMID:28596309)
- Mesocricetus auratus (Golden hamster): PARK7, Parkinson disease protein 7 homolog (Q7TQ35; by similarity)
- Mus musculus (Mouse): Park7, Parkinson disease protein 7 homolog (Q99LX0; by similarity)
- Pseudomonas aeruginosa (strain ATCC 15692 / DSM 22644 / CIP 104116 / JCM 14847 / LMG 12228 / 1C / PRS 101 / PAO1): hchA, Protein/nucleic acid deglycase HchA (Q9I4K0; by sequence model)
- Pseudomonas aeruginosa (strain LESB58): hchA, Protein/nucleic acid deglycase HchA (B7UX51; by sequence model)
- Pseudomonas aeruginosa (strain UCBPP-PA14): hchA, Protein/nucleic acid deglycase HchA (Q02IV5; by sequence model)
- Rattus norvegicus (Rat): Park7, Parkinson disease protein 7 homolog (O88767; by similarity)
- Salmonella typhimurium (strain LT2 / SGSC1412 / ATCC 700720): yajL, Protein/nucleic acid deglycase YajL (P55880; by similarity)
- Shigella boydii serotype 18 (strain CDC 3083-94 / BS512): hchA, Protein/nucleic acid deglycase HchA (B2TWL8; by sequence model)
- Shigella flexneri: hchA, Protein/nucleic acid deglycase HchA (P59332; by sequence model)
- Shigella flexneri serotype 5b (strain 8401): hchA, Protein/nucleic acid deglycase HchA (Q0T3G3; by sequence model)
- Shigella sonnei (strain Ss046): hchA, Protein/nucleic acid deglycase HchA (Q3Z0M5; by sequence model)
- Staphylococcus aureus (strain COL): hchA, Protein/nucleic acid deglycase HchA (Q5HIC4; by sequence model)
- Staphylococcus aureus (strain JH1): hchA, Protein/nucleic acid deglycase HchA (A6TZ28; by sequence model)
- Staphylococcus aureus (strain JH9): hchA, Protein/nucleic acid deglycase HchA (A5IQA5; by sequence model)
- Staphylococcus aureus (strain MRSA252): hchA, Protein/nucleic acid deglycase HchA (Q6GJB7; by sequence model)
- Staphylococcus aureus (strain MSSA476): hchA, Protein/nucleic acid deglycase HchA (Q6GBT6; by sequence model)
- Staphylococcus aureus (strain MW2): hchA, Protein/nucleic acid deglycase HchA (Q8NXY2; by sequence model)
- Staphylococcus aureus (strain Mu3 / ATCC 700698): hchA, Protein/nucleic acid deglycase HchA (A7WYY0; by sequence model)
- Staphylococcus aureus (strain Mu50 / ATCC 700699): hchA, Protein/nucleic acid deglycase HchA (P64312; by sequence model)
- Staphylococcus aureus (strain N315): hchA, Protein/nucleic acid deglycase HchA (P64313; by sequence model)
- Staphylococcus aureus (strain NCTC 8325 / PS 47): hchA, Protein/nucleic acid deglycase HchA (Q2G0M7; by sequence model)
- Staphylococcus aureus (strain Newman): hchA, Protein/nucleic acid deglycase HchA (A6QEK3; by sequence model)
- Staphylococcus aureus (strain USA300 / TCH1516): hchA, Protein/nucleic acid deglycase HchA (A8YZP8; by sequence model)
- Staphylococcus aureus (strain USA300): hchA, Protein/nucleic acid deglycase HchA (Q2FJ89; by sequence model)
- Staphylococcus aureus (strain bovine RF122 / ET3-1): hchA, Protein/nucleic acid deglycase HchA (Q2YSB0; by sequence model)

Literature: PMID:23334546, PMID:28596309
